Reaction: butanal (MNXM1017) + Reduced acceptor (MNXM1102420) + NH4(+) (MNXM729302) = butylamine (MNXM739747) + Acceptor (MNXM8975) + H2O (WATER)
Not balanced or not checked.

The same reaction in each source database:
- SABIO-RK: H2O + Acceptor + Butylamine = NH3 + Butanal + Reduced acceptor

Names: methylamine dehydrogenase (amicyanin)
EC numbers: 1.4.9.1 (methylamine dehydrogenase (amicyanin))
Source identifiers: SABIO-RK 6698
MetaNetX MNXR144436
